FTH1 (Homo sapiens): relations recorded in HumanCyc
These relations were computed from reaction records, so a cited paper may support only one of the underlying steps.

FTH1 catalyses a step that follows the step catalysed by HMOX1 [PMID 8695634, 9380736, 10467099, 19556236]; HMOX2 [PMID 8695634, 9380736, 19556236].
FTH1 controls consumption of iron(2+) [PMID 2154449, 8695634, 9162052, 9722559, 16405854].
FTH1 controls production of iron(3+) [PMID 2154449, 9162052, 9722559, 16405854].